iECH74115_1262: Lipopolysaccharide Biosynthesis / Recycling
Organism: Escherichia coli O157:H7 str. EC4115
56 reactions and 43 genes.

1. Core oligosaccharide lipid A transport via ABC system (periplasm)
   ATP [cytosol] + Core oligosaccharide lipid A [cytosol] + H2O [cytosol] => ADP [cytosol] + Core oligosaccharide lipid A [periplasm] + H+ [cytosol] + Phosphate [cytosol]
   Genes: msbA [ECH74115_1075]

2. Lipid A core kinase (periplasm)
   Core oligosaccharide lipid A + Undecaprenyl diphosphate => Core oligosaccharide lipid A diphosphate + Undecaprenyl phosphate  (periplasm)
   Genes: ECH74115_3312

3. Core oligosaccharide lipid A diphosphate transport via ABC system (periplasm to extracellular)
   ATP [cytosol] + Core oligosaccharide lipid A diphosphate [periplasm] + H2O [cytosol] => ADP [cytosol] + Core oligosaccharide lipid A diphosphate [extracellular space] + H+ [cytosol] + Phosphate [cytosol]
   Genes: lptA [ECH74115_4522] and lptB [ECH74115_4523] and ECH74115_4521 and ECH74115_5783 and ECH74115_5784

4. Undecaprenyl phosphate transport (cytoplasm to periplasm)
   Undecaprenyl phosphate [periplasm] => Undecaprenyl phosphate [cytosol]

5. Undecaprenyl phosphate-L-Ara4FN transferase
   Undecaprenyl phosphate + Uridine 5''-diphospho-{beta}-4-deoxy-4-formamido-L-arabinose => Undecaprenyl phosphate-4-amino-4-formyl-L-arabinose + UDP  (cytosol)
   Genes: arnC [ECH74115_3395]

6. Undecaprenyl phosphate-L-Ara4FN formylase
   H2O + Undecaprenyl phosphate-4-amino-4-formyl-L-arabinose => Formate + Undecaprenyl phosphate-4-amino-4-deoxy-L-arabinose  (cytosol)
   Genes: ECH74115_3397

7. Transport (cytoplasm to periplasm)
   Undecaprenyl phosphate-4-amino-4-deoxy-L-arabinose [cytosol] => Undecaprenyl phosphate-4-amino-4-deoxy-L-arabinose [periplasm]
   Genes: ECH74115_3399 and ECH74115_3401

8. 4-amino-4-deoxy-L-arabinotransferase (LPS lipid A modification, periplasmic face of membrane))
   Core oligosaccharide lipid A + Undecaprenyl phosphate-4-amino-4-deoxy-L-arabinose => 4-Amino-4-deoxy-L-arabinose modified core oligosaccharide lipid A + Undecaprenyl phosphate  (periplasm)
   Genes: arnT [ECH74115_3398]

9. Arabinose modified core oligosaccharide lipid A transport via ABC system (periplasm to extracellular)
   4-Amino-4-deoxy-L-arabinose modified core oligosaccharide lipid A [periplasm] + ATP [cytosol] + H2O [cytosol] => 4-Amino-4-deoxy-L-arabinose modified core oligosaccharide lipid A [extracellular space] + ADP [cytosol] + H+ [cytosol] + Phosphate [cytosol]
   Genes: lptA [ECH74115_4522] and lptB [ECH74115_4523] and ECH74115_4521 and ECH74115_5783 and ECH74115_5784

10. Core oligosaccharide lipid A transport via ABC system (periplasm to extracellular)
   ATP [cytosol] + Core oligosaccharide lipid A [periplasm] + H2O [cytosol] => ADP [cytosol] + Core oligosaccharide lipid A [extracellular space] + H+ [cytosol] + Phosphate [cytosol]
   Genes: lptA [ECH74115_4522] and lptB [ECH74115_4523] and ECH74115_4521 and ECH74115_5783 and ECH74115_5784

11. Core oligosaccharide lipid A:hexadecanoate transferase (n-C16:0) (extracellular membrane)
   Core oligosaccharide lipid A + H+ + Hexadecanoate (n-C16:0) => H2O + Hepta-acylated core oligosaccharide lipid A (E. coli)  (extracellular space)
   Genes: pagP [ECH74115_0711]

12. Enterobacterial common antigen (x4) core oligosaccharide lipid A transport via ABC system (periplasm to extracellular)
   ATP [cytosol] + (enterobacterial common antigen)x4 core oligosaccharide lipid A [periplasm] + H2O [cytosol] => ADP [cytosol] + (enterobacterial common antigen)x4 core oligosaccharide lipid A [extracellular space] + H+ [cytosol] + Phosphate [cytosol]
   Genes: lptA [ECH74115_4522] and lptB [ECH74115_4523] and ECH74115_4521 and ECH74115_5783 and ECH74115_5784

13. Enterobacterial common antigen transferase (flippase, cytoplasm to periplasm)
   Undecaprenyl-diphospho N-acetylglucosamine-N-acetylmannosaminuronate-N-acetamido-4,6-dideoxy-D-galactose [cytosol] => Undecaprenyl-diphospho N-acetylglucosamine-N-acetylmannosaminuronate-N-acetamido-4,6-dideoxy-D-galactose [periplasm]
   Genes: ECH74115_5225

14. Enterobacterial common antigen polymerase (periplasm)
   2 Undecaprenyl-diphospho N-acetylglucosamine-N-acetylmannosaminuronate-N-acetamido-4,6-dideoxy-D-galactose => (enterobacterial common antigen)x2 undecaprenyl-diphosphate + H+ + Undecaprenyl diphosphate  (periplasm)
   Genes: wzyE [ECH74115_5227] and ECH74115_5218

15. Enterobacterial common antigen polymerase (periplasm)
   (enterobacterial common antigen)x2 undecaprenyl-diphosphate + Undecaprenyl-diphospho N-acetylglucosamine-N-acetylmannosaminuronate-N-acetamido-4,6-dideoxy-D-galactose => (enterobacterial common antigen)x3 undecaprenyl-diphosphate + H+ + Undecaprenyl diphosphate  (periplasm)
   Genes: wzyE [ECH74115_5227] and ECH74115_5218

16. Enterobacterial common antigen polymerase (periplasm)
   (enterobacterial common antigen)x3 undecaprenyl-diphosphate + Undecaprenyl-diphospho N-acetylglucosamine-N-acetylmannosaminuronate-N-acetamido-4,6-dideoxy-D-galactose => (enterobacterial common antigen)x4 undecaprenyl-diphosphate + H+ + Undecaprenyl diphosphate  (periplasm)
   Genes: wzyE [ECH74115_5227] and ECH74115_5218

17. Glucosyltransferase I (LPS core synthesis)
   Inner core oligosaccharide lipid A (E coli) + UDPglucose => Glucosyl-inner core oligosaccharide lipid A + H+ + UDP  (cytosol)
   Genes: rfaG [ECH74115_5001]

18. KDO(2)-lipid IV A transport via ABC system (periplasm to extracellular)
   ATP [cytosol] + H2O [cytosol] + KDO(2)-lipid IV(A) [periplasm] => ADP [cytosol] + H+ [cytosol] + KDO(2)-lipid IV(A) [extracellular space] + Phosphate [cytosol]
   Genes: lptA [ECH74115_4522] and lptB [ECH74115_4523] and ECH74115_4521 and ECH74115_5783 and ECH74115_5784

19. 3-deoxy -D-manno-octulosonic -acid 8-phosphate synthase, EC 2.5.1.55
   D-Arabinose 5-phosphate + H2O + Phosphoenolpyruvate => 3-Deoxy-D-manno-octulosonate 8-phosphate + Phosphate  (cytosol)
   Genes: kdsA [ECH74115_1696]

20. 3-deoxy-manno-octulosonate-8-phosphatase, EC 3.1.3.45
   H2O + 3-Deoxy-D-manno-octulosonate 8-phosphate => 3-Deoxy-D-manno-2-octulosonate + Phosphate  (cytosol)
   Genes: kdsC [ECH74115_4520]

21. 3-deoxy-manno-octulosonate cytidylyltransferase, EC 2.7.7.38
   CTP + 3-Deoxy-D-manno-2-octulosonate => CMP-3-deoxy-D-manno-octulosonate + Diphosphate  (cytosol)
   Genes: kdsB [ECH74115_1079]

22. 3-deoxy-D-manno-octulosonic acid transferase, EC 2.4.99.13
   CMP-3-deoxy-D-manno-octulosonate + KDO-lipid IV(A) => CMP + H+ + KDO(2)-lipid IV(A)  (cytosol)
   Genes: waaA [ECH74115_5003]

23. Endotoxin Synthesis (lauroyl transferase), EC 2.3.1.241
   Dodecanoyl-ACP (n-C12:0ACP) + KDO(2)-lipid IV(A) => Acyl carrier protein + KDO(2)-lipid IV(A) with laurate  (cytosol)
   Genes: lpxL [ECH74115_1433]

24. UDP-N-acetylglucosamine acyltransferase, EC 2.3.1.129
   (R)-3-Hydroxytetradecanoyl-[acyl-carrier protein] + UDP-N-acetyl-D-glucosamine <=> Acyl carrier protein + UDP-3-O-(3-hydroxytetradecanoyl)-N-acetylglucosamine  (cytosol)
   Genes: acpP [ECH74115_1473] and lpxA [ECH74115_0191]

25. UDP-3-O-acetylglucosamine deacetylase, EC 3.5.1.108
   H2O + UDP-3-O-(3-hydroxytetradecanoyl)-N-acetylglucosamine => Acetate + UDP-3-O-(3-hydroxytetradecanoyl)-D-glucosamine  (cytosol)
   Genes: lpxC [ECH74115_0104]

26. UDP-3-O-(3-hydroxymyristoyl)glucosamine acyltransferase, EC 2.3.1.191
   (R)-3-Hydroxytetradecanoyl-[acyl-carrier protein] + UDP-3-O-(3-hydroxytetradecanoyl)-D-glucosamine => Acyl carrier protein + H+ + UDP-2,3-bis(3-hydroxytetradecanoyl)glucosamine  (cytosol)
   Genes: lpxD [ECH74115_0189]

27. Lipid A disaccaride synthase, EC 2.4.1.182
   2,3-Bis(3-hydroxytetradecanoyl)-beta-D-glucosaminyl 1-phosphate + UDP-2,3-bis(3-hydroxytetradecanoyl)glucosamine => H+ + Lipid A Disaccharide + UDP  (cytosol)
   Genes: lpxB [ECH74115_0192]

28. Tetraacyldisaccharide 4'kinase, EC 2.7.1.130
   ATP + Lipid A Disaccharide => ADP + H+ + 2,3,2'3'-Tetrakis(beta-hydroxymyristoyl)-D-glucosaminyl-1,6-beta-D-glucosamine 1,4'-bisphosphate  (cytosol)
   Genes: lpxK [ECH74115_1076]

29. 3-deoxy-D-manno-octulosonic acid transferase, EC 2.4.99.12
   CMP-3-deoxy-D-manno-octulosonate + 2,3,2'3'-Tetrakis(beta-hydroxymyristoyl)-D-glucosaminyl-1,6-beta-D-glucosamine 1,4'-bisphosphate => CMP + H+ + KDO-lipid IV(A)  (cytosol)
   Genes: waaA [ECH74115_5003]

30. UDP-sugar hydrolase, EC 3.6.1.54
   H2O + UDP-2,3-bis(3-hydroxytetradecanoyl)glucosamine => 2 H+ + 2,3-Bis(3-hydroxytetradecanoyl)-beta-D-glucosaminyl 1-phosphate + UMP  (cytosol)
   Genes: lpxH [ECH74115_0625]

31. Endotoxin Synthesis (myristoyl transferase), EC 2.3.1.243
   KDO(2)-lipid IV(A) with laurate + Myristoyl-ACP (n-C14:0ACP) => Acyl carrier protein + KDO(2)-lipid (A)  (cytosol)
   Genes: msbB [ECH74115_2591]

32. Lipid A transport via ABC system (periplasm)
   ATP [cytosol] + H2O [cytosol] + KDO(2)-lipid (A) [cytosol] => ADP [cytosol] + H+ [cytosol] + KDO(2)-lipid (A) [periplasm] + Phosphate [cytosol]
   Genes: msbA [ECH74115_1075]

33. Lipid A transport via ABC system (periplasm to extracellular)
   ATP [cytosol] + H2O [cytosol] + KDO(2)-lipid (A) [periplasm] => ADP [cytosol] + H+ [cytosol] + KDO(2)-lipid (A) [extracellular space] + Phosphate [cytosol]
   Genes: lptA [ECH74115_4522] and lptB [ECH74115_4523] and ECH74115_4521 and ECH74115_5783 and ECH74115_5784

34. Lipid A:hexadecanoate transferase (n-C16:0) (extracellular membrane)
   H+ + Hexadecanoate (n-C16:0) + KDO(2)-lipid (A) => H2O + Hepta-acylated KDO(2)-lipid (A)  (extracellular space)
   Genes: pagP [ECH74115_0711]

35. Phosphoethanolamine transferase (c-C16:1)
   KDO(2)-lipid (A) + Phosphatidylethanolamine (dihexadec-9enoyl, n-C16:1) => 1,2-Diacyl-sn-glycerol (dihexadec-9-enoyl, n-C16:1) + Phosphoethanolamine KDO(2)-lipid (A)  (periplasm)
   Genes: ECH74115_4916

36. Phosphoethanolamine lipid A transport via ABC system (periplasm to extracellular)
   ATP [cytosol] + Phosphoethanolamine KDO(2)-lipid (A) [periplasm] + H2O [cytosol] => ADP [cytosol] + Phosphoethanolamine KDO(2)-lipid (A) [extracellular space] + H+ [cytosol] + Phosphate [cytosol]
   Genes: lptA [ECH74115_4522] and lptB [ECH74115_4523] and ECH74115_4521 and ECH74115_5783 and ECH74115_5784

37. Phosphoethanolamine transferase (c-C16:1)
   KDO(2)-lipid (A) + Phosphatidylethanolamine (dioctadec-11-enoyl, n-C18:1) => 1,2-Diacyl-sn-glycerol (dioctadec-11-enoyl, n-C18:1) + Phosphoethanolamine KDO(2)-lipid (A)  (periplasm)
   Genes: ECH74115_4916

38. Heptosyltransferase I (LPS core synthesis), EC 2.4
   ADP-L-glycero-D-manno-heptose + KDO(2)-lipid (A) => ADP + H+ + Heptosyl-kdo2-lipidA  (cytosol)
   Genes: rfaC [ECH74115_4994]

39. Heptosyltransferase II (LPS core synthesis), EC 2
   ADP-L-glycero-D-manno-heptose + Heptosyl-kdo2-lipidA => ADP + H+ + Heptosyl-heptosyl-kdo2-lipidA  (cytosol)
   Genes: rfaF [ECH74115_4993]

40. LPS heptose kinase I (LPS core synthesis)
   ATP + Heptosyl-heptosyl-kdo2-lipidA => ADP + H+ + Phospho-heptosyl-heptosyl-kdo2-lipidA  (cytosol)
   Genes: rfaP [ECH74115_5000]

41. Heptosyltransferase III (LPS core synthesis)
   ADP-L-glycero-D-manno-heptose + Phospho-heptosyl-heptosyl-kdo2-lipidA => ADP + H+ + Heptosyl-phospho-heptosyl-heptosyl-kdo2-lipidA  (cytosol)
   Genes: rfaQ [ECH74115_5002]

42. Endotoxin Synthesis (palmitoleoyl ACP)
   Cis-hexadec-9-enoyl-[acyl-carrier protein] (n-C16:1) + KDO(2)-lipid IV(A) => Acyl carrier protein + KDO(2)-lipid IV(A) with palmitoleoyl  (cytosol)
   Genes: ECH74115_3609

43. Endotoxin Synthesis (myristoyl transferase)
   KDO(2)-lipid IV(A) with palmitoleoyl + Myristoyl-ACP (n-C14:0ACP) => Acyl carrier protein + Cold adapted KDO(2)-lipid (A)  (cytosol)
   Genes: msbB [ECH74115_2591]

44. Lipid (cold) A transport via ABC system (periplasm)
   ATP [cytosol] + H2O [cytosol] + Cold adapted KDO(2)-lipid (A) [cytosol] => ADP [cytosol] + H+ [cytosol] + Cold adapted KDO(2)-lipid (A) [periplasm] + Phosphate [cytosol]
   Genes: msbA [ECH74115_1075]

45. Cold lipid A transport via ABC system (periplasm to extracellular)
   ATP [cytosol] + H2O [cytosol] + Cold adapted KDO(2)-lipid (A) [periplasm] => ADP [cytosol] + H+ [cytosol] + Cold adapted KDO(2)-lipid (A) [extracellular space] + Phosphate [cytosol]
   Genes: lptA [ECH74115_4522] and lptB [ECH74115_4523] and ECH74115_4521 and ECH74115_5783 and ECH74115_5784

46. O16 antigen (x4) core oligosaccharide lipid A transport via ABC system (periplasm to extracellular)
   ATP [cytosol] + H2O [cytosol] + (O16 antigen)x4 core oligosaccharide lipid A [periplasm] => ADP [cytosol] + H+ [cytosol] + (O16 antigen)x4 core oligosaccharide lipid A [extracellular space] + Phosphate [cytosol]
   Genes: lptA [ECH74115_4522] and lptB [ECH74115_4523] and ECH74115_4521 and ECH74115_5783 and ECH74115_5784

47. Rhamanosyl-N-acetylglucosamyl-undecaprenyl diphosphate O-acetyltransferase (LPS O16 antigen biosynthesis)
   Acetyl-CoA + Rhamanosyl-N-acetylglucosamyl-undecaprenyl diphosphate => O-acetyl-rhamanosyl-N-acetylglucosamyl-undecaprenyl diphosphate + CoA  (cytosol)
   Genes: wbbJ

48. Glucosyltransferase II (LPS O16 antigen biosynthesis)
   Galactofuranosyl-glucosyl-O-acetyl-rhamanosyl-N-acetylglucosamyl-undecaprenyl diphosphate + UDPglucose => H+ + O16 antigen undecaprenyl diphosphate + UDP  (cytosol)

49. Sedoheptulose 7-phosphate isomerase, EC 5.3.1.28
   Sedoheptulose 7-phosphate => D-Glycero-D-manno-heptose 7-phosphate  (cytosol)
   Genes: gmhA [ECH74115_0266]

50. D-glycero-D-manno-heptose 7-phosphate kinase
   ATP + D-Glycero-D-manno-heptose 7-phosphate => ADP + D-Glycero-D-manno-heptose 1,7-bisphosphate + H+  (cytosol)
   Genes: hldE [ECH74115_4363]

51. D-glycero-D-manno-heptose 1,7-bisphosphate phosphatase
   D-Glycero-D-manno-heptose 1,7-bisphosphate + H2O => D-Glycero-D-manno-heptose 1-phosphate + Phosphate  (cytosol)
   Genes: ECH74115_0211

52. D-glycero-D-manno-hepose 1-phosphate adenyltransferase, EC 2.7.7.70
   ATP + D-Glycero-D-manno-heptose 1-phosphate + H+ => ADP-D-glycero-D-manno-heptose + Diphosphate  (cytosol)
   Genes: hldE [ECH74115_4363]

53. ADP-D-glycero-D-manno-heptose epimerase, EC 5.1.3.20
   ADP-D-glycero-D-manno-heptose => ADP-L-glycero-D-manno-heptose  (cytosol)
   Genes: rfaD [ECH74115_4992]

54. UDP-glucuronate C-4'' decarboxylase, EC 1.1.1.305
   NAD+ + UDP-D-glucuronate => CO2 + NADH + UDP-4-keto-pyranose  (cytosol)
   Genes: arnA [ECH74115_3396]

55. UDP-4''-ketopentose:UDP-4-amino-4-deoxy-L-arabinose aminotransferase, EC 2.6.1.87
   L-Glutamate + UDP-4-keto-pyranose <=> 2-Oxoglutarate + Uridine 5''-diphospho-{beta}-4-deoxy-4-amino-L-arabinose  (cytosol)
   Genes: arnB [ECH74115_3394]

56. UDP-L-Ara4N formyltransferase, EC 2.1.2.13
   10-Formyltetrahydrofolate + Uridine 5''-diphospho-{beta}-4-deoxy-4-amino-L-arabinose => H+ + 5,6,7,8-Tetrahydrofolate + Uridine 5''-diphospho-{beta}-4-deoxy-4-formamido-L-arabinose  (cytosol)
   Genes: arnA [ECH74115_3396]

Genes: lptA, lptB, ECH74115_4521, ECH74115_5783, ECH74115_5784, rfaD, ECH74115_3312, msbA, wzyE, ECH74115_5218, ECH74115_5225, lpxL, msbB, ECH74115_3609, rfaG, hldE, ECH74115_0211, kdsB, kdsC, kdsA, arnT, pagP, lpxB, waaA, rfaP, rfaC, wbbJ, rfaF, rfaQ, ECH74115_4916, gmhA, lpxK, acpP, lpxA, arnA, arnB, lpxC, ECH74115_3399, ECH74115_3401, ECH74115_3397, lpxD, arnC, lpxH